An enzyme

Reaction:
* (1R,2S)-1-hydroxypropane-1,2,3-tricarboxylate = (1S,2S)-1-hydroxypropane-1,2,3-tricarboxylate

Reactions in KEGG:
* (1R,2S)-1-Hydroxypropane-1,2,3-tricarboxylate <=> (1S,2S)-1-Hydroxypropane-1,2,3-tricarboxylate (R02318)

Substrates:
* (1R,2S)-1-hydroxypropane-1,2,3-tricarboxylate

Products:
* (1S,2S)-1-hydroxypropane-1,2,3-tricarboxylate

This enzyme is isocitrate epimerase.
EC 5.1.2.6
Class: Isomerases > Racemases and epimerases > Acting on hydroxy acids and derivatives
Systematic name: (1R,2S)-1-hydroxypropane-1,2,3-tricarboxylate 1-epimerase

Comment:
* (1R,2S)-1-hydroxypropane-1,2,3-tricarboxylate is the commonly occurring isomer of isocitrate.

History:
* EC 5.1.2.6 created 1984

References:
* Hoshiko S et al. Mechanism of L-alloisocitric acid fermentation: isocitrate epimerase activity in the cell-free-extract of Penicillium purpurogenum. Agric Biol Chem 46:143-151 (1982)
